A compound

Properties
  Formula: C50H78O19
  Exact mass: 982.5137
  Mol weight: 983.14

Classification
  Phytochemical compounds > Terpenoids > Triterpenoids (C30) > Others

This compound is Colubrinoside.
KEGG compound C08937

Cross-references
  CAS: 87834-10-4
  PubChem: 11129
  KNApSAcK: C00003511
  NIKKAJI: J2.767.411I
